OptFlux repository model Nmb_iTM560: Murein Recycling
Organism: an organism that the file does not name
26 reactions and 15 genes.
The model file names no subsystems; reactions are grouped by the subsystem or pathway that their identifiers have in BiGG, VMH, KEGG or MetaCyc, so a group may be only a fragment of its pathway.

1. Murein D,D-endopeptidase (murein5px4p) (periplasm) (MDDEP3pp)
   H2O + Two disacharide linked murein units, pentapeptide crosslinked tetrapeptide (A2pm->D-ala) (middle of chain) -> Two linked disacharide pentapeptide and tetrapeptide murein units (uncrosslinked, middle of chain)  (periplasm)
   Genes: NMB0749 or NMB1797 or NMB0877

2. Murein D,D-endopeptidase (murein4px4px4p) (periplasm) (MDDEP4pp)
   H2O + Three disacharide linked murein units (tetrapeptide crosslinked tetrapeptide (A2pm->D-ala) & tetrapeptide corsslinked tetrapeptide (A2pm->D-ala)) (middle of chain) -> Three disacharide linked murein units (tetrapeptide crosslinked tetrapeptide (A2pm->D-ala), one uncrosslinked tetrapaptide) (middle of chain)  (periplasm)
   Genes: NMB0749 or NMB1797 or NMB0877

3. Murein lytic transglycosylase (murein4px4p4p) (periplasm) (MLTGY4pp)
   Three disacharide linked murein units (tetrapeptide crosslinked tetrapeptide (A2pm->D-ala), one uncrosslinked tetrapaptide) (middle of chain) -> Two disacharide linked murein units, tetrapeptide corsslinked tetrapeptide (A2pm->D-ala) (middle of chain) + N-Acetyl-D-glucosamine(anhydrous)N-Acetylmuramyl-tetrapeptide  (periplasm)
   Genes: NMB1279 or NMB0033

4. N-Acetyl-D-glucosamine(anhydrous)N-Acetylmuramyl-tetrapeptide amidase (periplasm) (AGM4PApp)
   H2O + N-Acetyl-D-glucosamine(anhydrous)N-Acetylmuramyl-tetrapeptide -> N-Acetyl-D-glucosamine(anhydrous)N-Acetylmuramic acid + L-alanine-D-glutamate-meso-2,6-diaminoheptanedioate-D-alanine  (periplasm)
   Genes: NMB0456

5. GlcNAc-anhMurNAc transport in via proton symport (periplasm) (AGMt2pp)
   H+ [periplasm] + N-Acetyl-D-glucosamine(anhydrous)N-Acetylmuramic acid [periplasm] -> N-Acetyl-D-glucosamine(anhydrous)N-Acetylmuramic acid [cytosol] + H+ [cytosol]
   Genes: NMB0360

6. N-Acetyl-D-glucosamine(anhydrous)N-Acetylmuramyl beta -1,4-N-acetylglucosaminidase (AGMH)
   N-Acetyl-D-glucosamine(anhydrous)N-Acetylmuramic acid + H2O -> 1,6-anhydrous-N-Acetylmuramate + N-Acetyl-D-glucosamine  (cytosol)
   Genes: NMB0530

7. 1,6-anhydrous-N-Acetylmuramate kinase (ANHMK)
   H2O + ATP C10H12N5O13P3 + 1,6-anhydrous-N-Acetylmuramate -> N-acetylmuramate 6-phosphate + H+ + ADP C10H12N5O10P2  (cytosol)
   Genes: NMB0377

8. N-Acetyl-D-glucosamine(anhydrous)N-Acetylmuramyl-tetrapeptide L,D-carboxypeptidase (periplasmic) (AGM4PCPpp)
   H2O + N-Acetyl-D-glucosamine(anhydrous)N-Acetylmuramyl-tetrapeptide -> D-Alanine + N-Acetyl-D-glucosamine(anhydrous)N-Acetylmuramyl-tripeptide  (periplasm)
   Genes: Blank

9. N-Acetyl-D-glucosamine(anhydrous)N-Acetylmuramyl-tripeptide amidase (periplasm) (AGM3PApp)
   H2O + N-Acetyl-D-glucosamine(anhydrous)N-Acetylmuramyl-tripeptide -> N-Acetyl-D-glucosamine(anhydrous)N-Acetylmuramic acid + L-alanine-D-glutamate-meso-2,6-diaminoheptanedioate  (periplasm)
   Genes: NMB0456

10. GlcNAc-anhMurNAc tripeptide transport in via proton symport (periplasm) (AGM3Pt2pp)
   H+ [periplasm] + N-Acetyl-D-glucosamine(anhydrous)N-Acetylmuramyl-tripeptide [periplasm] -> H+ [cytosol] + N-Acetyl-D-glucosamine(anhydrous)N-Acetylmuramyl-tripeptide [cytosol]
   Genes: NMB0360

11. N-Acetyl-D-glucosamine(anhydrous)N-Acetylmuramyl-tripeptide amidase (AGM3PA)
   H2O + N-Acetyl-D-glucosamine(anhydrous)N-Acetylmuramyl-tripeptide -> L-alanine-D-glutamate-meso-2,6-diaminoheptanedioate + N-Acetyl-D-glucosamine(anhydrous)N-Acetylmuramic acid  (cytosol)
   Genes: NMB0668

12. L-alanyl-gamma-D-glutamyl-meso-diaminopimelate hydrolase (LADGMDH)
   L-alanine-D-glutamate-meso-2,6-diaminoheptanedioate + H2O -> 26dap_M + L-alanine-D-glutamate  (cytosol)
   Genes: NMB1073

13. UDP-N-acetylmuramate:L-alanyl-gamma-D-glutamyl-meso-diaminopimelate ligase (UM3PL)
   L-alanine-D-glutamate-meso-2,6-diaminoheptanedioate + ATP C10H12N5O13P3 + UDP-N-acetylmuramate -> Phosphate + UDP-N-acetylmuramoyl-L-alanyl-D-gamma-glutamyl-meso-2,6-diaminopimelate + H+ + ADP C10H12N5O10P2  (cytosol)
   Genes: NMB1183 or NMB1145

14. N-Acetyl-D-glucosamine(anhydrous)N-Acetylmuramyl-tripeptide beta -1,4-N-acetylglucosaminidase (AGM3PH)
   H2O + N-Acetyl-D-glucosamine(anhydrous)N-Acetylmuramyl-tripeptide -> 1,6-anhydrous-N-Acetylmuramyl-tripeptide + N-Acetyl-D-glucosamine  (cytosol)
   Genes: NMB0530

15. Anhydrous-N-Acetylmuramyl-tripeptide amidase (AM3PA)
   H2O + 1,6-anhydrous-N-Acetylmuramyl-tripeptide -> L-alanine-D-glutamate-meso-2,6-diaminoheptanedioate + 1,6-anhydrous-N-Acetylmuramate  (cytosol)
   Genes: NMB0668

16. GlcNAc-anhMurNAc tetrapeptide transport in via proton symport (periplasm) (AGM4Pt2pp)
   H+ [periplasm] + N-Acetyl-D-glucosamine(anhydrous)N-Acetylmuramyl-tetrapeptide [periplasm] -> H+ [cytosol] + N-Acetyl-D-glucosamine(anhydrous)N-Acetylmuramyl-tetrapeptide [cytosol]
   Genes: NMB0360

17. N-Acetyl-D-glucosamine(anhydrous)N-Acetylmuramyl-tetrapeptide amidase (AGM4PA)
   H2O + N-Acetyl-D-glucosamine(anhydrous)N-Acetylmuramyl-tetrapeptide -> N-Acetyl-D-glucosamine(anhydrous)N-Acetylmuramic acid + L-alanine-D-glutamate-meso-2,6-diaminoheptanedioate-D-alanine  (cytosol)
   Genes: NMB0668

18. UDP-N-acetylmuramate:L-alanyl-gamma-D-glutamyl-meso-diaminopimelate-D-alanine ligase (UM4PL)
   ATP C10H12N5O13P3 + L-alanine-D-glutamate-meso-2,6-diaminoheptanedioate-D-alanine + UDP-N-acetylmuramate -> Phosphate + UDP-N-acetylmuramoyl-L-alanyl-D-gamma-glutamyl-meso-2,6-diaminopimelate-D-alanine + ADP C10H12N5O10P2 + H+  (cytosol)
   Genes: NMB1183 or NMB1145

19. UDP-N-acetylmuramoyl-L-alanyl-D-gamma-glutamyl-meso-2,6-diaminopimelate-D-alanine L,D-carboxypeptidase (UM4PCP)
   H2O + UDP-N-acetylmuramoyl-L-alanyl-D-gamma-glutamyl-meso-2,6-diaminopimelate-D-alanine -> UDP-N-acetylmuramoyl-L-alanyl-D-gamma-glutamyl-meso-2,6-diaminopimelate + D-Alanine  (cytosol)
   Genes: NMB1620

20. N-Acetyl-D-glucosamine(anhydrous)N-Acetylmuramyl-tetrapeptide L,D-carboxypeptidase (AGM4PCP)
   H2O + N-Acetyl-D-glucosamine(anhydrous)N-Acetylmuramyl-tetrapeptide -> D-Alanine + N-Acetyl-D-glucosamine(anhydrous)N-Acetylmuramyl-tripeptide  (cytosol)
   Genes: NMB1620

21. N-Acetyl-D-glucosamine(anhydrous)N-Acetylmuramyl-tetrapeptide beta -1,4-N-acetylglucosaminidase (AGM4PH)
   H2O + N-Acetyl-D-glucosamine(anhydrous)N-Acetylmuramyl-tetrapeptide -> 1,6-anhydrous-N-Acetylmuramyl-tetrapeptide + N-Acetyl-D-glucosamine  (cytosol)
   Genes: NMB0530

22. Anhydrous-N-Acetylmuramyl-tetrapeptide amidase (AM4PA)
   1,6-anhydrous-N-Acetylmuramyl-tetrapeptide + H2O -> L-alanine-D-glutamate-meso-2,6-diaminoheptanedioate-D-alanine + 1,6-anhydrous-N-Acetylmuramate  (cytosol)
   Genes: NMB0668

23. Anhydrous-N-Acetylmuramyl-tetrapeptide L,D-carboxypeptidase (AM4PCP)
   1,6-anhydrous-N-Acetylmuramyl-tetrapeptide + H2O -> D-Alanine + 1,6-anhydrous-N-Acetylmuramyl-tripeptide  (cytosol)
   Genes: NMB1620

24. Murein D,D-endopeptidase (murein4px4p) (periplasm) (MDDEP1pp)
   H2O + Two disacharide linked murein units, tetrapeptide corsslinked tetrapeptide (A2pm->D-ala) (middle of chain) -> Two linked disacharide tetrapeptide murein units (uncrosslinked, middle of chain)  (periplasm)
   Genes: NMB0749 or NMB1797 or NMB0877

25. Murein lytic transglycosylase (murein4p4p) (periplasm) (MLTGY1pp)
   Two linked disacharide tetrapeptide murein units (uncrosslinked, middle of chain) -> 2 N-Acetyl-D-glucosamine(anhydrous)N-Acetylmuramyl-tetrapeptide  (periplasm)
   Genes: NMB1279 or NMB0033

26. Murein lytic transglycosylase (murein4p3p) (periplasm) (MLTGY2pp)
   Two linked disacharide tetrapeptide and tripeptide murein units (uncrosslinked, middle of chain) -> N-Acetyl-D-glucosamine(anhydrous)N-Acetylmuramyl-tripeptide + N-Acetyl-D-glucosamine(anhydrous)N-Acetylmuramyl-tetrapeptide  (periplasm)
   Genes: NMB1279 or NMB0033